procymidone
Xenopus laevis, Comparative Toxicogenomics Database, MeSH C035988

Interactions in context:
- procymidone inhibits the reaction [[6-fluorotestosterone co-treated with Norgestrel] binds to and results in increased activity of AR.L protein] (PMID 33049310)
- procymidone binds to and results in increased activity of ESR1.L protein (PMID 33049310)
- procymidone binds to and results in increased activity of ESR2.L protein (PMID 33049310)
